Spermine
Ovis aries, Comparative Toxicogenomics Database, MeSH D013096

Effects on cell and tissue processes:
- [bisphenol A results in increased spermine biosynthetic process] which results in increased abundance of Spermine, in Trophoblasts, Cell Line (PMID 29635046)
